SENP3: pathway-derived functional interactions
Reactome functional interaction network. Organism: Homo sapiens.

- SENP3 is acted on by [activation, same complex, shared input] BOP1, LAS1L, NOL9, PES1, WDR12.
- SENP3 is acted on by [activation] C1D, DDX21, DIS3, EBNA1BP2, ERI1, EXOSC10, GNL3, ISG20L2, MPHOSPH6, MTREX.
- SENP3 is functionally linked, without direction, to [same complex] PELP1, TEX10, WDR18.